Nup62 Complex (Nup62 Complex [nuclear envelope])
Signalling relations curated in SPIKE. Organism: Homo sapiens.
Generated from Reactome Nup62_Complex__nuclear_envelope_1

- Complex with members: NUP58, NUP54, NUP62
- Member of: Nuclear Pore Complex (NPC) (complex)